Organism: Halorhodospira halophila (strain DSM 244 / SL1) (Ectothiorhodospira halophila (strain DSM 244 / SL1))

Sub-pathway: L-methionine from S-methyl-5-thio-alpha-D-ribose 1-phosphate
Step 1 of 6: Methylthioribose-1-phosphate isomerase, gene mtnA (Hhal_0573), UniProt A1WUJ7, EC 5.3.1.23
  5-(methylsulfanyl)-alpha-D-ribose 1-phosphate = 5-(methylsulfanyl)-D-ribulose 1-phosphate [RHEA:19989]
  Evidence for the pathway: by sequence model

Pathway: L-methionine biosynthesis via salvage pathway (amino-acid biosynthesis) in Halorhodospira halophila (strain DSM 244 / SL1) (Ectothiorhodospira halophila (strain DSM 244 / SL1)).
